Reaction: Dihydroneopterin monophosphate + diphosphate = 7,8-dihydroneopterin 3'-triphosphate + H2O
Mass and charge balanced.
Compounds:
- Dihydroneopterin monophosphate (MNXM1107940; biggM:dhpmp), C9H13N5O7P, charge -1, SMILES NC1=NC2=C(N=C(C(O)C(O)COP(=O)([O-])O)CN2)C(=O)N1
- diphosphate (MNXM11; chebi:33019), HO7P2, charge -3, SMILES [H]OP(=O)([O-])OP(=O)([O-])[O-]
- 7,8-dihydroneopterin 3'-triphosphate (MNXM1369355; chebi:58462), C9H12N5O13P3, charge -4, SMILES NC1=NC2=C(N=C([C@H](O)[C@H](O)COP(=O)([O-])OP(=O)([O-])OP(=O)([O-])[O-])CN2)C(=O)N1
- H2O (WATER; mnx:WATER), H2O, charge 0, SMILES [H]O[H]

The same reaction in each source database:
- BiGG: Dihydroneopterin monophosphate + H+ + Diphosphate = 2-Amino-4-hydroxy-6-(erythro-1,2,3-trihydroxypropyl)dihydropteridine triphosphate + H2O H2O
- BiGG: Dihydroneopterin monophosphate + Diphosphate = 2-Amino-4-hydroxy-6-(erythro-1,2,3-trihydroxypropyl)dihydropteridine triphosphate + H2O H2O
- VMH: Water + 7,8-dihydroneopterin 3-triphosphate(4-) => h + Diphosphate + Dihydroneopterin monophosphate

Names: Dihydroneopterin triphosphate pyrophosphatase; dihydroneopterin triphosphate diphosphatase
EC numbers: 3.6.1.67 (dihydroneopterin triphosphate diphosphatase)
Source identifiers: BiGG DNTPPA, BiGG DNTPPA_1, VMH DNTPPA
MetaNetX MNXR192418
